Pathway: AMP biosynthesis via de novo pathway
Organism: Helicobacter pylori (strain Shi470)

Class: Purine metabolism

Sub-pathway: AMP from IMP
Step 1 of 2: Adenylosuccinate synthetase, gene purA (HPSH_01325), UniProt B2US87, EC 6.3.4.4
  IMP + L-aspartate + GTP = N(6)-(1,2-dicarboxyethyl)-AMP + GDP + phosphate + 2 H(+) [RHEA:15753]
  Cofactors: Mg(2+)
  Location: Cytoplasm
  Function: Plays an important role in the de novo pathway of purine nucleotide biosynthesis. Catalyzes the first committed step in the biosynthesis of AMP from IMP.
  Evidence for the pathway: by sequence model
